Stage-specific involvement of cyclic nucleotide signaling components and calcium-dependent protein kinases

Organism: Plasmodium falciparum 3D7
Source: Malaria Parasite Metabolic Pathways (MPMP)

Category: Physiology > Other functional processes

Proteins in the map:
- ACa (EC 4.6.1.1): PF3D7_1404600 (Adenylyl cyclase Aca)
- ACb (EC 4.6.1.1): PF3D7_0802600 (Adenylyl cyclase, Acb)
- CDPK1 (EC 2.7.11.1): PF3D7_0217500 (Calcium-dependent protein kinases; CDPK1)
- CDPK2 (EC 2.7.11.1): PF3D7_0610600 (calcium-dependent protein kinase 2)
- CDPK3 (EC 2.7.11.17): PF3D7_0310100 (calcium-dependent protein kinase 3, CDPK3)
- CDPK3 (EC 2.7.1.1): PF3D7_1337800 (calcium-dependent protein kinase 5, CDPK5)
- CDPK4 (EC 2.7.11.1): PF3D7_0717500 (calcium-dependent protein kinase 4, CDPK4)
- CDPK5 (EC 2.7.1.1): PF3D7_1337800 (calcium-dependent protein kinase 5, CDPK5)
- CDPK7 (EC 2.7.11.17): PF3D7_1123100 (calcium-dependent protein kinase 7)
- GCa (EC 4.6.1.2): PF3D7_1138400 (guanylyl cyclase alfa Gca)
- GCb (EC 4.6.1.2): PF3D7_1360500 (guanylyl cyclase beta)
- PDEb (EC 3.1.4.17): PF3D7_1321500 (3',5'-cyclic nucleotide phosphodiesterase beta)
- PDEd (EC 3.1.4.35): PF3D7_1470500 (cgmp-specific 3',5'-cyclic phosphodiesterase delta, putative)
- PDEg (EC 3.1.4.35): PF3D7_1321600 (cGMP-specific 3',5'-cyclic phosphodiesterase gamma, putative)
- PKA (EC 2.7.11.11): PF3D7_0934800 (cAMP-dependent protein kinase catalytic subunit)
- PKG (EC 2.7.11.12): PF3D7_1436600 (cGMP-dependent protein kinase)
